Curated chemical-gene interactions, Comparative Toxicogenomics Database
Organism: Oryctolagus cuniculus

The compound results in decreased expression of mRNA:
- AACS, AAMP, AAR2, ABCF1, ACAA1, ACAA2, ACADS, ACADVL, ACP5, ACTR1A, ADO, AFG2B, AGRP, AIF1, AKAP8, ALCAM, ALDOA, ANKMY2, ANXA2, ANXA4, AOX1, AP1B1, APBB3, ARHGEF11, ARPC1B, ARSA, ASAH1, ASPA, ATOSB, ATP1A1, ATP6V0B, ATP6V0C, ATP6V0D2, ATP6V1B2, AVPI1, AXIN1, BAG3, BAX, BPI, C5AR1, CA5B, CAB39, CACNA2D1, CAMP, CAPG, CASP9, CAT, CBS, CC2D2A, CCDC110, CCNQ, CCS, CD14, CD2BP2, CD300LF, CD84, CDH1, CDKN3, CEBPA, CFAP298, CGRRF1, CHI3L1, CHPT1, CHRNE, CIAPIN1, CLEC4D, CLEC7A, CLIC2, CLK3, CLUH, CMTM6, CNDP2, COMMD5, COTL1, CPPED1, CREG1, CSF1R, CTBS, CTSE, CTSZ, CYBB, CYTH2, DAGLB, DDX59, DEDD2, DEFB1, DHDH, DHPS, DHRS11, DHRS3, DHRS4, DPP3, E4F1, EEPD1, EGR2, EHBP1L1, EIF2B2, ELOA, ELOVL1, ENDOD1, EPHA1, ESM1, EXT2, FAH, FBN1, FHOD1, FMNL1, FTL, FUCA1, FXYD5, FXYD6, G6PD, GALM, GGA2, GGA3, GMPPB, GNB1, GPAT4, GPATCH3, GPI, GPR155, GRINA, GSR, GSTP1, GTF3C4, GUSB, GYS1, HEXA, HK3, HM13, HNMT, HPCAL1, HPS1, HPS3, IFNGR2, IGSF3, IL17RA, INPP5K, INSIG1, IQGAP1, IRF5, ITGAX, ITGB2, JAGN1, JMJD6, KCNN4, KCTD5, KIDINS220, KLHL24, KLHL36 (PMID 25613284)
- LAMP1, LAMTOR1, LAPTM5, LBH, LCLAT1, LGALS3, LGALS4, LGMN, LHFPL6, LIPA, LMAN2, LMF2, LMNA, LPL, LRP10, LRRC10, LRRFIP2, LSM2, MADD, MAP3K14, MAP3K3, MARCHF3, MARK2, MAST1, MBTPS1, MEA1, MED29, MEIS3, METRNL, MGAT4B, MGP, MGST1, MITF, MLANA, MLST8, MOCS1, MPEG1, MPO, MTUS1, MVP, MXD4, MXI1, MYC, MYD88, MYO1F, NAAA, NAGA, NAXD, NCK1, NCKAP1L, NELFCD, NFYC, NR1H2, NSF, NUBP1, OAZ1, OSBPL2, OSTM1, P2RY14, PALLD, PCSK7, PDLIM2, PDLIM7, PEPD, PGAM1, PGD, PHACTR2, PHF23, PHKG2, PIGT, PINK1, PLBD2, PLCB2, PLEKHM1, PPAP2A, PPARGC1B, PPP2R1B, PPP2R5B, PRAM1, PRDX1, PRPF6, PRR13, PSAP, PSEN2, PSMC3, PSMC5, PSMD8, PSME3IP1, PSTPIP1, PTPN18, RBM47, RDH10, RDH14, REEP3, RIC8A, RIN3, RNASE6, RND3, RNF128, RNF181, RPP25L, RPS6KA1, RUFY1, SAMHD1, SCAMP2, SCAND1, SCPEP1, SERPINB1, SERTAD3, SGK1, SH3BGRL3, SLAMF7, SLC12A4, SLC30A1, SLC35F5, SLC37A2, SLC44A4, SMARCD2, SMPD1, SNX17, SOAT1, SORBS3, SORD, SPI1, ST3GAL4, STX4, STXBP2, TACC1, TAX1BP3, TBC1D10A, TBC1D20, TCF25, TGFB1, TKT, TLN1, TLR9, TM2D3, TMBIM1, TMCO6, TMEM165, TMEM219, TMSB10, TNFRSF11B, TOM1, TRADD, TRAPPC3, TRIM13, TSPAN3, TSTD1, TYROBP (PMID 25613284)
- UBE2D4, UCK1, UGT1A7, ULK1, VAMP8, VAPB, VAT1, VAV1, VCP, VGLL4, VPS51, XRCC6, YIPF3, ZBTB48, ZFAND2B, ZFYVE19, ZYX (PMID 25613284)

The compound results in increased expression of mRNA:
- ABCA1, ACTA2, AK2, ANKS6, ANXA3, ATG12, ATP8B1, BCL2L14, BCL3, BDKRB2, BMAL2, BORCS5, C2CD2L, C3AR1, CASP3, CCKBR, CCL3, CCL4, CD53, CDK16, CDK5R1, CDKN2A, CEBPE, CHMP2A, CHP2, CHSY1, CKAP4, CLDN1, CREB5, CSF3, CXCL11, CYP4B1, CYRIA, DESI1, DGAT2, DIRAS2, DUSP13B, DUSP6, EED, EPN2, EVA1B, F3, FAM149A, FAM78B, FLT1, FNDC3A, FUT8, GBA1, GCH1, GJB2, GLRX, GMPR, GOSR2, GPR107, GRAMD1B, HBEGF, HENMT1, HIF1AN, HMCES, IFRD1, IGSF8, IL10, IL12A, IL12RB2, IL1A, IL1B, IL1RAP, IL23R, IL36G, IL37, IL6, IRAK3, ITGAV, KCNK13, KIF21B, LAD1, LAT, LCN2, LIMK2, LMTK2, MAP2K1, MARCHF1, MEFV, MFSD2A, MMP3, MOXD1, MPZL1, MS4A4A, MT2A, NDP, NEBL, NEURL1, NLRP3, NPR3, NUAK1, OLFML2B, ORM1, PAN2, PAQR5, PDCD11, PDE4B, PDPN, PFKP, PHF21B, PKHD1L1, PKP2, PLIN2, PLK2, PODXL, PPARD, PPP1R13B, PRKCH, PRRG4, PSMA6, PSMD11, PTGIR, PTGS2, RAB27A, RAB31, RBMS1, RETN, RIN2, RMI2, RNF122, RRM2, RUNX1, RUSC2, S100A12, S100A8, S100A9, SEC61A1, SERPINB13, SERPINB2, SERTAD2, SFXN3, SGPL1, SIGLEC1, SIRPB2, SLAMF1, SLC12A3, SLC39A8, SLC7A5, SNX1, SOCS3, SPTBN4, ST3GAL6, STAB1, STEAP1, STEAP2, STEAP3 (PMID 25613284)
- STOM, STXBP6, THBS1, TMEM181, TNF, TNFAIP8L3, TNFRSF12A, TNFRSF19, TNFRSF1B, TNIP1, TNIP3, TPM2, TRAF3IP2, TRIM47, TWSG1, TXNDC12, UBASH3B, UBE2D2, ULK2, USP20, VAMP3, VEGFC, VSIG4, XPO6, ZC3H12A (PMID 25613284)

The compound affects the expression of mRNA:
- MPP1, RAB5C (PMID 25613284)

Interactions in context:
- CAT protein inhibits the reaction [the compound results in increased degradation of Aggrecans] (PMID 10342332)
- N-(3-(aminosulfonyl)-4-chloro-2-hydroxyphenyl)-N'-(2,3-dichlorophenyl)urea inhibits the reaction [the compound results in increased expression of CXCL8 protein] (PMID 12444152)
- Chenodeoxycholic Acid inhibits the reaction [[the compound co-treated with IFNG protein] results in increased abundance of Nitric Oxide] (PMID 12620498)
- Deoxycholic Acid inhibits the reaction [[the compound co-treated with IFNG protein] results in increased abundance of Nitric Oxide] (PMID 12620498)
- [the compound co-treated with IFNG protein] results in increased abundance of Nitric Oxide (PMID 12620498)
- Ursodeoxycholic Acid inhibits the reaction [[the compound co-treated with IFNG protein] results in increased abundance of Nitric Oxide] (PMID 12620498)
- N-(3-(aminosulfonyl)-4-chloro-2-hydroxyphenyl)-N'-(2,3-dichlorophenyl)urea inhibits the reaction [the compound results in increased expression of TNF protein] (PMID 12444152)

Compound: Lipopolysaccharides (MeSH D008070)
